LY3009120
Type: synthetic organic

Targets:
- A-Raf proto-oncogene, serine/threonine kinase [ARAF] (inhibitor, inhibition; pIC50 7.4; human; PMID 26343583)
- B-Raf proto-oncogene, serine/threonine kinase [BRAF] (inhibitor, inhibition; pIC50 8.0; human; PMID 26343583)
- Raf-1 proto-oncogene, serine/threonine kinase [RAF1] (inhibitor, inhibition; pIC50 7.8; human; PMID 26343583)